Relations of Homo sapiens CRACD in Comparative Toxicogenomics Database, through Pathway Commons
This database curates links between chemicals and genes. Its gene-to-gene pairs are inferred by rule, often only because both genes are linked to the same chemical, so the cited papers may not show a direct effect.

CRACD has its state changed by ABCB1 [PMID 25728017, 28903495]; ALAD [PMID 16341691, 19515364, 20510440, 28903495, 30025905, 30081045]; ALDH2 [PMID 28212632, 28903495]; BACH1 [PMID 28903495, 36096218]; GCLM [PMID 25728017, 28903495]; GSTT1 [PMID 25728017, 28903495]; HECTD4 [PMID 28212632, 28903495]; MT2A [PMID 22005883, 28903495]; MYL2 [PMID 28212632, 28903495]; SLC11A2 [PMID 25483413, 28903495]; SLC4A7 [PMID 17687451, 28903495]; STIM1 [PMID 24953315, 28903495]; TRPC1 [PMID 24953315, 28903495]; VDR [PMID 19515364, 20692022, 23433214, 28903495].
CRACD is affected by 2,3,7,8-tetrachlorodibenzodioxine [PMID 20106945, 21632981]; 2-palmitoylglycerol [PMID 37199045]; Arsenic [PMID 25304211]; Delta(9)-tetrahydrocannabinol [PMID 29691375]; Enterolactone [PMID 19167446]; FR900359 [PMID 37730182]; N(alpha)-methyl-L-tryptophan [PMID 31054353]; S-(1,2-dichlorovinyl)-L-cysteine [PMID 35811015]; acrolein [PMID 32699268]; aflatoxin B1 [PMID 21641981, 30157460]; alpha-pinene [PMID 32699268]; benzo[a]pyrene [PMID 21632981, 27901495, 32234424]; bisphenol A [PMID 31601247]; butanal [PMID 26079696]; cisplatin [PMID 27392435]; coumarin [PMID 35688186]; coumestrol [PMID 19167446]; dicrotophos [PMID 28302478]; fulvestrant [PMID 31601247]; lead(0) [PMID 28903495]; ozone [PMID 32699268]; quercetin [PMID 21632981]; sunitinib [PMID 31533062]; trichostatin A [PMID 24935251]; valproic acid [PMID 29154799].
CRACD is affected by volatile organic compound [PMID 32699268].